Co3+ (cpd17005) in ModelSEED biochemistry

formula Co, charge 3, mass 59.0; SMILES [Co+3]; InChIKey JAWGVVJVYSANRY-UHFFFAOYSA-N

Synonyms: CoIII; Cobalt(III); cobalt(III)

MetaCyc CO+3

Consumed in:
- mql7 [outside] + 2 Co3+ [inside] <=> 2 H+ [inside] + 2 Co2+ [inside] + Menaquinone 7 [outside] (rxn13678)
- 2 Co3+ [inside] + methymenaquinol 7 [outside] <=> 2 H+ [inside] + 2 Co2+ [inside] + methylmenaquinone 7 [outside] (rxn13679)